MNXR145190: Heptosyltransferase IV (LPS core synthesis)

Reaction: ADP-L-glycero-beta-D-manno-heptose + Glucosyl-glucosyl-galactosyl-glucosyl-inner core oligosaccharide lipid A = H(+) + ADP + Core oligosaccharide lipid A
Mass and charge balanced.
Compounds:
- ADP-L-glycero-beta-D-manno-heptose (MNXM1108522; chebi:61506), C17H25N5O16P2, charge -2, SMILES NC1=C2N=CN([C@@H]3O[C@H](COP(=O)([O-])OP(=O)([O-])O[C@@H]4O[C@H]([C@@H](O)CO)[C@@H](O)[C@H](O)[C@@H]4O)[C@@H](O)[C@H]3O)C2=NC=N1
- Glucosyl-glucosyl-galactosyl-glucosyl-inner core oligosaccharide lipid A (MNXM738096; biggM:gggagicolipa), C169H295N2O94P4, charge -7, SMILES CCCCCCCCCCCCCC(=O)OC(CCCCCCCCCCC)CC(=O)OC1C(NC(=O)CC(CCCCCCCCCCC)OC(=O)CCCCCCCCCCC)C(OCC2OC(OP(=O)([O-])O)C(NC(=O)CC(O)CCCCCCCCCCC)C(OC(=O)CC(O)CCCCCCCCCCC)C2O)OC(COC2(C(=O)[O-])CC(OC3(C(=O)[O-])CC(OC4(C(=O)[O-])CC(O)C(O)C(C(O)CO)O4)C(OC4OC(C)C(O)C(O)C4O)C(C(O)CO)O3)C(OC3OC(C(O)CO)C(OP(=O)([O-])O)C(OC4OC(C(O)COC5OC(C(O)CO)C(O)C(O)C5O)C(OP(=O)([O-])O)C(OC5OC(COC6OC(CO)C(O)C(O)C6O)C(O)C(OC6OC(CO)C(O)C(O)C6OC6OC(CO)C(O)C(O)C6O)C5O)C4O)C3O)C(C(O)CO)O2)C1OP(=O)([O-])O
- H(+) (MNXM1; mnx:PROTON), H, charge 1, SMILES [H+]
- ADP (MNXM40333; chebi:456216), C10H12N5O10P2, charge -3, SMILES NC1=NC=NC2=C1N=CN2[C@@H]1O[C@H](COP(=O)([O-])OP(=O)([O-])[O-])[C@@H](O)[C@H]1O
- Core oligosaccharide lipid A (MNXM47647; biggM:colipa), C176H307N2O100P4, charge -7, SMILES CCCCCCCCCCCCCC(=O)OC(CCCCCCCCCCC)CC(=O)OC1C(NC(=O)CC(CCCCCCCCCCC)OC(=O)CCCCCCCCCCC)C(OCC2OC(OP(=O)([O-])O)C(NC(=O)CC(O)CCCCCCCCCCC)C(OC(=O)CC(O)CCCCCCCCCCC)C2O)OC(COC2(C(=O)[O-])CC(OC3(C(=O)[O-])CC(OC4(C(=O)[O-])CC(O)C(O)C(C(O)CO)O4)C(OC4OC(C)C(O)C(O)C4O)C(C(O)CO)O3)C(OC3OC(C(O)CO)C(OP(=O)([O-])O)C(OC4OC(C(O)COC5OC(C(O)CO)C(O)C(O)C5O)C(OP(=O)([O-])O)C(OC5OC(COC6OC(CO)C(O)C(O)C6O)C(O)C(OC6OC(CO)C(O)C(O)C6OC6OC(COC7OC(C(O)CO)C(O)C(O)C7O)C(O)C(O)C6O)C5O)C4O)C3O)C(C(O)CO)O2)C1OP(=O)([O-])O
EC numbers: 2.4.1.56 (lipopolysaccharide N-acetylglucosaminyltransferase)

The same reaction in each source database:
- BiGG HEPT4 (Heptosyltransferase IV (LPS core synthesis)): ADP C10H12N5O10P2 + Core oligosaccharide lipid A + H+ = ADP-L-glycero-D-manno-heptose + Glucosyl-glucosyl-galactosyl-glucosyl-inner core oligosaccharide lipid A
